Tyrosine
KEGG compound C01536
Also called: 3-(p-Hydroxyphenyl)alanine; 2-Amino-3-(p-hydroxyphenyl)propionic acid

[Properties]
* Formula: C9H11NO3
* Exact mass: 181.0739
* Mol weight: 181.19

[Comment]
* D-Tyrosine
* L-Tyrosine

[Cross-references]
* CAS: 556-03-6
* PubChem: 4697
* NIKKAJI: J44.434K
